Pathway figure: Schemes of normoxic vs
Paper: Aglycemic HepG2 Cells Switch From Aminotransferase Glutaminolytic Pathway of Pyruvate Utilization to Complete Krebs Cycle at Hypoxia. Jan Ježek, et al. Front Endocrinol (Lausanne). 2018;9:637. PMC6212521, F7
Candidate Homo sapiens genes, from OCR of the figure and alias matching: FH, MAL, CS

Caption: Schemes of normoxic vs. hypoxic metabolism for aglycemic (Oxphos) cells without or with inhibited aminotransferases and GDH. Interpretation of the obtained data is illustrated by thicker arrows representing higher metabolic fluxes or gray dotted arrows representing interrupted or inhibited fluxes. For simplicity, the BCAT reaction is not marked and the names of most metabolites are omitted. BCAT would convert glutamate and either 2-oxoisovalerate or 2-oxoisocaproate or 2-oxo-3-methylvalerate to 2OG and valine, leucine or isoleucine, respectively (). ACO, aconitase; CS, citrate synthase; FH, fumarate hydratase; GDH, glutamate dehydrogenase; IDH3, isocitrate dehydrogenase isoform 3; LDH, lactate dehydrogenase; MDH, malate dehydrogenase; ME, malic enzyme; 2OGDH, 2-oxoglutarate dehydrogenase; PDH, pyruvate dehydrogenase; SCoA synth., succinyl-coenzyme A synthase; SDH, succinate dehydrogenase (Complex II of the respiratory chain).
